Basal body;Cytosol
Organism: Homo sapiens
Source: HPA subcellular, additional location

Members (8):
1. CFAP45, MCM7, NCBP2, POGZ, POLA2, PRICKLE1, RUVBL1, TGFB1